4-methylumbelliferyl sulfate
Rattus norvegicus, Comparative Toxicogenomics Database, MeSH C019492

Interactions in context:
- 4-methylumbelliferyl sulfate inhibits the reaction [SLC22A19 protein affects the transport of estrone sulfate] (PMID 16079298)
- 4-methylumbelliferyl sulfate inhibits the reaction [SLC22A9 protein affects the transport of estrone sulfate] (PMID 18441515)
